Regulon: GlvR regulon
Organism: Bacillus licheniformis DSM 13
Source: RegPrecise 3
Regulator type: Transcription factor
Regulation mode: activator
Size: 3 genes in 1 operons
Method: comparative genomics reconstruction; positions are relative to the first gene's start codon
Biological process: Maltose utilization
Effector: Maltose-6-phosphate
Regulator family: RpiR
Regulator locus tag: BLi00856
Regulog: GlvR - Bacillales

Regulated operons:
Operon glvA-glvR-glvC
  Site: GGGAAAGTTCCCGTTTTTCGGGAAAAT at -129 (score 7.5)
  glvA (BLi00855): Maltose-6'-phosphate glucosidase (EC 3.2.1.122)
  glvR (BLi00856): Transcriptional activator of maltose utilization, RpiR family
  glvC (BLi00857): PTS system, maltose-specific IIC component (EC 2.7.1.69) / PTS system, maltose-specific IIB component (EC 2.7.1.69)
